# CDH10
Organism: Homo sapiens
Protein name: Cadherin-10

Receptors in cell-cell communication lists:
CDH10 (Cadherin-10): listed by ConnectomeDB2025; inferred from the human pair; PMID 29742438
CDH6 (Cadherin-6): listed by ConnectomeDB2025; inferred from the human pair; PMID 29742438